(-)-8-Demethylmaritidine <=> Vittatine
KEGG reaction R11760

[Equation]
(-)-8-Demethylmaritidine <=> Vittatine

[Compounds]
* (-)-8-Demethylmaritidine (C12180, C16H19NO3)
* Vittatine (C12193, C16H17NO3)

[Substrate-product pairs]
* (-)-8-Demethylmaritidine / Vittatine (RC00925)

[Pathways]
* Isoquinoline alkaloid biosynthesis (map00950)

[Comment]
* unclear reaction
